Compound: Pentanoate
KEGG compound C00803
Also called: Valerate; Pentanoic acid; Valeric acid; Valerianic acid; n-Pentanoate; n-Valeric acid

Properties
  Formula: C5H10O2
  Exact mass: 102.0681
  Mol weight: 102.13

Reactions
  Pentanamide + H2O <=> Pentanoate + Ammonia (R02938, EC 3.5.1.50)

Classification
  Compounds with biological roles > Organic acids > Carboxylic acids > Monocarboxylic acids
  Lipids > FA  Fatty acyls > FA01 Fatty Acids and Conjugates > FA0101 Straight chain fatty acids

Cross-references
  CAS: 109-52-4
  PubChem: 4061
  LIPIDMAPS: LMFA01010005
  KNApSAcK: C00001208
  PDB-CCD: LEA[PDBj]
  NIKKAJI: J1.504K
